MAD2L1: innate immunity interactions
Curated in InnateDB. Organism: Homo sapiens.

REST interacts with MAD2L1 (physical association; MAD2L1 dna). chromatin immunoprecipitation assays, epithelial cell, osteosarcoma cell line, PMID 18354482
RNF2 interacts with MAD2L1 (physical association). coimmunoprecipitation, epithelial cell, prostate gland, PMID 24457600; affinity chromatography technology, PMID 24457600